chondroitin AC lyase (EC 4.2.2.5): catalytic mechanism

Glycosaminoglycans (GAGs) are highly negatively charged polysaccharides, formed from disaccharide repeating units. For a number of bacterial species, including Flavobacterium heparinum synthesise GAG lyases, these enzymes are used to degrade and utilise glycosaminoglycans as a source of carbon in the bacterium's natural environment. This enzyme from Flavobacterium heparinum is highly activated to chondroitin 4-sulfate and chondroitin 6-sulfate. These GAGs are major components of the extracellular matrix. The enzyme consists of two domains, a C-terminal domain containing a 4-beta-sheet sandwich, and an N-terminal domain containing the active site which is made up of alpha-helices. Although calcium is known to be activating, it is not yet clear if it is actively involved in the catalytic mechanism or in substrate binding/recognition.
Reference protein: Chondroitinase-AC, cslA (Q59288) of Pedobacter heparinus (strain ATCC 13125 / DSM 2366 / CIP 104194 / JCM 7457 / NBRC 12017 / NCIMB 9290 / NRRL B-14731 / HIM 762-3)
Reaction: beta-D-GalpNAc4S-(1->4)-beta-D-GlcpA-(1->3)-beta-D-GalpNAc4S (CHEBI:63855) => N-Acetylgalactosamine 4-sulfate (CHEBI:80408) + 2-acetamido-2-deoxy-3-O-(4-deoxy-alpha-L-threo-hex-4-enopyranosyluronic acid)-4-O-sulfo-D-galactopyranose (CHEBI:15931)

Catalytic residues:
- Tyr234 (Tyr234 in PDB 1cb8 chain A, CATH 1.50.10.100): proton shuttle (general acid/base)
- Arg288 (Arg288 in PDB 1cb8 chain A, CATH 1.50.10.100): electrostatic stabiliser, modifies pKa
- His225 (His225 in PDB 1cb8 chain A, CATH 1.50.10.100): electrostatic stabiliser, modifies pKa
- Glu371 (Glu371 in PDB 1cb8 chain A, CATH 2.70.98.10): modifies pKa
- Asn175 (Asn175 in PDB 1cb8 chain A, CATH 1.50.10.100): electrostatic stabiliser

Mechanism proposal 1 (rating 3 of 3): A general base (Tyr234) abstracts the proton from C-5 of the uronic acid, generating an enolate anion intermediate, followed by proton donation by a general acid or water molecule and concomitant beta-elimination of the leaving group. Proton abstraction and beta-elimination are expected to proceed stepwise, as opposed to a concerted manner
Step 1. 
References: Crystal structure of chondroitin AC lyase, a representative of a family of glycosaminoglycan degrading enzymes (PMID:10329169); doi:10.1021/bi0024254; An Atypical Approach Identifies TYR234 as the Key Base Catalyst in Chondroitin AC Lyase (PMID:16521140); High-resolution Crystal Structure of Arthrobacter aurescens Chondroitin AC Lyase: An Enzyme–Substrate Complex Defines the Catalytic Mechanism (PMID:15003453); Characterization of oligosaccharides from the chondroitin/dermatan sulfates. 1H-NMR and 13C-NMR studies of reduced trisaccharides and hexasaccharides (PMID:16336265); doi:10.1016/s0167-4838(02)00304-7
